Type: protein
Organism: Homo sapiens

Targets:
1. [this protein] down-regulates Proliferation (phenotype) (indirect). PMID 30518913
2. [this protein] down-regulates the activity of HRAS by binding. PMID 30518913

Regulator: UBIAD1
Identifier: Q9Y5Z9
Protein name: UbiA prenyltransferase domain-containing protein 1